Candidate Homo sapiens genes, from OCR of the figure and alias matching: BAD, MDM2, GAB2, GRB2, MYC, TGFBR1, SMAD4, CBL, MIR564

Caption: Scheme of CML hematopoietic stem cell signaling pathways in which predicted targets of microRNAs associated with CML are involved. A. microRNAs identified by Machova Polakova et al. [•]: miR-103, miR-150 and miR-144 were found to be decreased in peripheral blood cells of blast crisis, while other illustrated micoRNAs were increased; B. microRNAs identified by Rokah et al. []: all four illustrated microRNAs were found to be decreased in the K562 cell line. MAPK pathway is shown in blue, Transforming growth factor beta signaling pathway in purple and cell cycle with p53 pathway in green. Note: the scheme is modified according to the hsa05220 of the KEGG database (Kanehisa M, Goto S, Furumichi M, et al.: KEGG for representation and analysis of molecular networks involving diseases and drugs. Nucleic Acids Res. 2010, 38:D355-D360.)
Paper: Role of Epigenetics in Chronic Myeloid Leukemia. Katerina Machova Polakova, et al. Curr Hematol Malig Rep. 2013 Mar;8(1):28-36. PMC3578734, Fig. 1
Pathway figure: Scheme of CML hematopoietic stem cell signaling pathways in which predicted targets of microRNAs associated with CML are involved
